MNXR163334: Pcholpf160204tg

Reaction: Phosphatidyl choline(plasmodium,C16:0,C20:4) [side 1] = Phosphatidyl choline(plasmodium,C16:0,C20:4) [side 2]
Mass and charge balanced. Transport between compartments.
Compounds:
- Phosphatidyl choline(plasmodium,C16:0,C20:4) (MNXM1093829; biggM:pchol_pf_16_0_20_4)

The same reaction in each source database:
- BiGG pchol_pf_16_0_20_4tg (Pcholpf160204tg): Phosphatidyl choline(plasmodium,C16:0,C20:4) [Golgi] = Phosphatidyl choline(plasmodium,C16:0,C20:4) [cytosol]
